Reaction: Prostaglandin B2 <=> Prostaglandin C2
KEGG reaction R05057

Equation:
Prostaglandin B2 <=> Prostaglandin C2

Compounds:
* Prostaglandin B2 (C05954, C20H30O4)
* Prostaglandin C2 (C05955, C20H30O4)

Substrate-product pairs:
* Prostaglandin B2 / Prostaglandin C2 (RC01258)

Pathways:
* Arachidonic acid metabolism (map00590)
* Metabolic pathways (map01100)
